Pathway figure: Various signaling pathways promoting or inhibiting inflammatory signaling (green arrows represent activation, and red arrows represent inhibition)
Paper: The Role of the Immune System in Obesity and Insulin Resistance. Payal S. Patel, et al. J Obes. 2013;2013:616193. PMC3618935, F2

Caption: Various signaling pathways promoting or inhibiting inflammatory signaling (green arrows represent activation, and red arrows represent inhibition). Jun N-terminal kinase-1 (JNK1) and inhibitor of kB kinase (IKKβ) are inflammatory signaling pathways which promote insulin resistance. Activation of either pathway leads to serine phosphorylation of insulin receptor substrate protein-1 (IRS-1), causing attenuation of insulin action. IKKβ also phosphorylates inhibitor of nuclear factor-κB (IκB) which essentially frees nuclear factor-κB (NF-κB), allowing it to translocate to the nucleus, bind to DNA, and activate inflammatory mediators. JNK1 can also stimulate transcription of inflammatory genes in association with transcription factor activator protein 1 (AP1). Toll-like receptor 4 (TLR4) activation, which normally binds lipopolysaccharides (LPS) and saturated fatty acids (FA), results in activation of JNK and IKKβ. Endoplasmic reticulum (ER) stress, stimulated by FA, nutrient excess, and microhypoxia, leads to the unfolded protein response (UPR). UPR comprises three main pathways: inositol-requiring enzyme (IRE)-1, protein kinase-like ER kinase (PERK), and activating transcription factor (ATF)α which all lead to activation of JNK1 and IKKβ. Hypoxia also activates the transcription factor hypoxia-inducible factor-1α (HIF-1α), which induces expression of various target genes. Conversely, insulin sensitivity is promoted by activation of the omega-3 fatty acid receptor (GRP120) which inhibits JNK1 and IKKβ. PPARγ also promotes insulin sensitivity by interfering with the NF-κB and AP1 signaling pathways and subsequent expression of inflammatory genes.
